kaempferol triglucoside biosynthesis

Organisms with evidence: Rosa hybrid cultivar, Citrus x paradisi, Arabidopsis thaliana
Source: MetaCyc

Steps:
1. UDP-α-D-glucose + kaempferol => kaempferol 3-O-β-D-glucoside + UDP + H+ (EC 2.4.1.91; RXN1F-461)
   enzyme: kaempferol 3-O-glucosyltransferase [Rosa hybrid cultivar], encoded by UF3GT2 (A8CDW8)
   enzyme: kaempferol 3-O-glucosyltransferase, gene not recorded (protein flavonol 3-O-glucosyltransferase); inhibited by UDP (allosteric)
   enzyme: kaempferol 3-O-glucosyltransferase [Citrus x paradisi], encoded by F3OGT (C5MR71); inhibited by UDP (allosteric), Zn2+, Fe2+, tetranitromethane, Cu2+, 2,4-dinitrobenzenesulfonyl chloride, diethylpyrocarbonate, 1-fluoro-2,4-dinitrobenzene, N-bromosuccinimide, diacetyl, 5,5'-dithio-bis-2-nitrobenzoate
   enzyme: UDP-glucose:kaempferol 3-O-glucosyltransferase, gene not recorded (protein flavonol 3-O-glucosyltransferase)
   enzyme: flavonol 3-O-glucosyltransferase, gene not recorded
   enzyme: UDP-glucose:kaempferol 3-O-glucosyltransferase [Arabidopsis thaliana], encoded by AT4g01070, UGT73B2 (UGT73B2)
2. UDP-α-D-glucose + kaempferol 3-O-β-D-glucoside => H+ + kaempferol 3-O-β-D-glucosyl-(1->2)-β-D-glucoside + UDP (EC 2.4.1.239; RXN-8289)
   enzyme: flavonol 3-O-glucoside glucosyltransferase, gene not recorded; inhibited by UDP (allosteric)
3. UDP-α-D-glucose + kaempferol 3-O-β-D-glucosyl-(1->2)-β-D-glucoside => kaempferol 3-O-β-D-glucosyl-(1->2)-glucosyl-(1->2)-β-D-glucoside + UDP (EC 2.4.1.240; RXN-8290)
   enzyme: flavonol 3-O-glycoside glucosyltransferase, gene not recorded (protein flavonol 3-O-diglucoside glucosyltransferase); inhibited by UDP (allosteric)
4. (E)-4-coumaroyl-CoA + kaempferol 3-O-β-D-glucosyl-(1->2)-glucosyl-(1->2)-β-D-glucoside => kaempferol 3-O-[6-(4-coumaroyl)-β-D-glucosyl-(1->2)-glucosyl-(1->2)-β-D-glucoside + coenzyme A (EC 2.3.1.173; RXN-8291)
   enzyme: flavonol 3-O-triglucoside O-coumaroyltransferase, gene not recorded

Genes (4): UF3GT2, F3OGT, AT4g01070, UGT73B2

Identifier: PWY-5348
Pathway class: Flavonol Biosynthesis; Glycosylation
Linked pathways: kaempferol -> flavonol biosynthesis
Expected taxonomic range: Fabaceae
Expected taxonomic range: Fabaceae
